Organism: Cyanothece sp. PCC 8801
Source: RegPrecise 3
Regulator type: Transcription factor
Regulation mode: activator
Size: 32 genes in 22 operons
Method: comparative genomics reconstruction; positions are relative to the first gene's start codon

Regulated operons:
Operon amt1
  Sites: TGTATTTTTTGATACA at -264 (score 5); AGTAATAAAAAAAACA at -229 (score 4.1)
  amt1 (PCC8801_1229): ammonium transporter
Operon SYNPCC7002_A0076
  Site: TGTATTGGTTGTTACA at -95 (score 4.6)
  SYNPCC7002_A0076 (PCC8801_3101): hypothetical protein
Operon SYNPCC7002_A2395
  Site: TGTAATATTAATTACA at -53 (score 4.8)
  SYNPCC7002_A2395 (PCC8801_2066): hypothetical protein
Operon SYNPCC7002_A1954
  Site: TGTAATCATAGTTACA at -198 (score 4.8)
  SYNPCC7002_A1954 (PCC8801_3053): putative two-component sensor histidine kinase
Operon cce_3797
  Site: TGTAACTTTAGATACA at -165 (score 5.1)
  cce_3797 (PCC8801_3848): conserved hypothetical protein
Operon gifA
  Site: TGTATAAATTGCTACA at -94 (score 4.9)
  gifA (PCC8801_2371): glutamine synthetase inactivating factor IF
Operon glnA
  Site: CGTATCATGGTATACA at -92 (score 4)
  glnA (PCC8801_0808): glutamine synthetase, type I
Operon hupS-hupL
  Site: TGTAACAACAATAACA at -127 (score 4.3)
  hupS (PCC8801_3212): NiFe uptake hydrogenase, small subunit
  hupL (PCC8801_3213): NiFe uptake hydrogenase, large subunit
Operon ndh
  Sites: TGTAACCATAGCTACT at -117 (score 4.6); CGTAATTGGTTTTACA at -92 (score 3.8)
  ndh (PCC8801_3485): NADH dehydrogenase, type II
Operon nrtA-nrtB-nrtC-nrtD
  Sites: TGTAGCAAATAATACG at -184 (score 4.6); AGTATTTATAGACACA at -106 (score 3.9)
  nrtA (PCC8801_4396): Nitrate/nitrite ABC transporter, substrate-binding protein
  nrtB (PCC8801_4395): Nitrate/nitrite ABC transporter, permease protein
  nrtC (PCC8801_4394): Nitrate/nitrite ABC transporter, ATP-binding protein 1
  nrtD (PCC8801_4393): Nitrate/nitrite ABC transporter, ATP-binding protein 2
Operon nirA-nrtP
  Site: TGTTACAATTAATACA at -75 (score 4.6)
  nirA (PCC8801_2468): Nitrite reductase, ferredoxin dependent
  nrtP (PCC8801_2467): Nitrate/nitrite transporter
Operon narB
  Site: TGTATtAccaaATACA at -165 (score 4.4)
  narB (PCC8801_2463): Nitrate reductase
Operon nrrA
  Site: CGTAGCAGATGTTACA at -76 (score 4.5)
  nrrA (PCC8801_3375): Transcriptional regulator, OmpR family
Operon ntcB
  Site: TGTATCAAATTCTACT at -80 (score 4.7)
  ntcB (PCC8801_2329): Nitrogen assimilation transcriptional activator, LysR family
Operon SYNPCC7002_A2101
  Site: TGTAACTTTAGATACA at -165 (score 5.1)
  SYNPCC7002_A2101 (PCC8801_3848): Conserved hypothetical protein
Operon psbA3
  Site: AGTAGTTATTGCTACT at -59 (score 4.4)
  psbA3 (PCC8801_3216): Photosystem II D1 protein
Operon rpoD
  Site: TGTAATCGAGGCTACA at -257 (score 4.4)
  rpoD (PCC8801_0154): RNA polymerase sigma 70 factor
Operon fur
  Site: TGTTTATGCTAAAACA at -380 (score 3.4)
  fur (PCC8801_0870): Ferric uptake regulator, Fur family
Operon coxB-coxA-coxC
  Site: TTTATTATTTGTTACC at -148 (score 3.8)
  coxB (PCC8801_0567): Cytochrome c oxidase subunit 2 (EC 1.9.3.1)
  coxA (PCC8801_0568): Cytochrome c oxidase subunit 1 (EC 1.9.3.1)
  coxC (PCC8801_0569): Cytochrome c oxidase subunit 3 (EC 1.9.3.1)
Operon nifJ
  Site: AGTAACCATAATTATT at -265 (score 3.5)
  nifJ (PCC8801_3918): Pyruvate-flavodoxin oxidoreductase (EC 1.2.7.-)
Operon ndhF-ecaB-ndhD-cupA
  Site: CGTATTATGAGTTAGA at -238 (score 3.6)
  ndhF (PCC8801_4247): NAD(P)H dehydrogenase subunit (EC 1.6.99.5)
  ecaB (PCC8801_4248): Carbonic anhydrase (EC 4.2.1.1)
  ndhD (PCC8801_4249): NAD(P)H-quinone oxidoreductase (EC 1.6.5.-)
  cupA (PCC8801_4250): Carbon dioxide hydration protein
Operon apcF
  Site: TGTATACCATGATACG at -251 (score 4)
  apcF (PCC8801_0807): phycobilisome core component

Regulon: NtcA regulon
Biological process: Nitrogen assimilation
Effector: 2-oxoglutarate
Regulator family: CRP
Regulator locus tag: PCC8801_2058
Regulog: NtcA - Cyanobacteria
